SPINK5: innate immunity interactions
Curated in InnateDB. Organism: Homo sapiens.

CASP14 interacts with SPINK5 (association). enzymatic study, PMID 20533828
CTSG interacts with SPINK5 (physical association). protein array, PMID 22588119
Cleavage reaction involving SPINK5 and FURIN (protein cleavage; FURIN as enzyme, SPINK5 as enzyme target). protease assay, PMID 12667078; cleavage assay, fibroblast, kidney, PMID 12915442
DCD interacts with SPINK5 (physical association). protein array, PMID 22588119
KLK13 interacts with SPINK5 (physical association). protein array, PMID 22588119
KLK14 interacts with SPINK5 (physical association). surface plasmon resonance, PMID 17596512; protein array, PMID 22588119
KLK5 interacts with SPINK5 (physical association). surface plasmon resonance, PMID 17596512; protein array, PMID 22588119
SPINK5 interacts with KLK7 (physical association). surface plasmon resonance, PMID 17596512
SPINK5 physically interacts with KLK14 (physical interaction). protein array, PMID 22588119; surface plasmon resonance, PMID 10419450
SPINK5 physically interacts with KLK5 (physical interaction). protein array, PMID 22588119; surface plasmon resonance, PMID 10419450
SPINK5 physically interacts with KLK7 (physical interaction). surface plasmon resonance, PMID 10419450